serS
Escherichia coli K-12 MG1655, RegulonDB 14.5

Location: 939428-940720, forward strand
Promoter sequences: the transcription start is the capital letter

Genes in order:
1. serS (b0893): serine—tRNA ligase

Transcription units:
- serS, from promoter serSp, start -63 from serS, sequence gatcaaaatagccccataaaacgctaccgttaatgttatcgttgcggtaatgttgttactGtatccctgtggtcgcaggct; ends at a mapped terminator. Weak evidence.
